The Putative TRP-like Channel (P-TRPL-Ch) Family (TC 1.A.131)

Transporter Classification Database family. Class 1: Channels/Pores; subclass 1.A: α-Type Channels.

The Putative TRP-like Channel (P-TRPL-Ch) Family The proteins that comprise this family have been extensively characterized (see references cited for the various (putative) channel proteins in the family), but they are very distantly related (if at all) to other members of the TRP-CC family (TC# 1.A.4). The 1.A.131 family was previously part of the TRP-CC family with TC # 1.A.4.9. Then the great destance between the members of the TRP-CC and P-TRPL-Ch families was revealed, so the P-TRPL-Ch family was assigned its own family number. These proteins are large (~740 aas) with most, but not all, having a large hydrophilic domain with from 0-4 scattered TMSs, followed by 3 TMSs (possibly with a helix-p-loop-helix structure, as the central putative TMS is always the smallest hydrophobicity peak of the three). These three peaks are followed by but separated from four similarly hydrophobic peaks that are likely to be TMSs. Thus, the basic constant region of these proteins is the 3 + 4 C-terminal TMS region. Most members of this family are derived from fungi. These channels may act as ion transporters, transferring Ca2+ from the cytosol into the Golgi apparatus and maintaining cellular calcium homeostasis. Therefore, TrpR appears to function as a Golgi membrane calcium ion channel that is involved in cell wall integration (Wang et al. 2021).